Tolerance mechanisms in maize identified through phenotyping and transcriptome analysis in response to water deficit stress
Tolerance mechanisms in maize identified through phenotyping and transcriptome analysis in response to water deficit stress. Mandapaka Maheswari, et al. Physiol Mol Biol Plants. 2021 Jun;27(6):1377-1394. PMC8212253, F4

Upregulated protein processing in endoplasmic reticulum pathway genes in the genotype SNJ201126. Genes indicated in green: Upregulated in response to water deficit stress only in SNJ201126. Genes indicated in blue: Upregulated in response to water deficit stress in both the genotypes. However, the upregulation was several folds higher in the genotype SNJ201126 (color figure online)

Possible Homo sapiens genes, matched automatically to the figure's text: SEC61A1, HSP90B1, DNAJB6, DNAJA2, DNAJC14, DNAJB1, DNAJB1P1, CANX, CALCR, CALR, SLC6A8, HSPA1A, HSPA4, S100B
